1 reaction in ModelSEED biochemistry, ordered through shared intermediates.

1. rxn00131 | AMP phosphoribohydrolase | H2O + AMP => ribose-5-phosphate + Adenine | EC 3.2.2.4; dG'0 -3.1 +/- 0.0 kcal/mol (openTECR)

Name of this MetaCyc pathway: adenosine nucleotides degradation III
Classes: Adenosine Nucleotide Degradation; Purine Nucleotide Degradation; Nucleoside and Nucleotide Degradation; Degradation/Utilization/Assimilation